# 2-Hydroxyhepta-2,4-dienedioate
KEGG compound C05600
Also called: 2-Hydroxyhepta-2,4-diene-1,7-dioate

[Properties]
  Formula: C7H8O5
  Exact mass: 172.0372
  Mol weight: 172.14

[Reactions]
  2-Oxohept-3-enedioate <=> 2-Hydroxyhepta-2,4-dienedioate (R04134, EC 5.3.3.-)
  5-Carboxy-2-oxohept-3-enedioate <=> 2-Hydroxyhepta-2,4-dienedioate + CO2 (R04380, EC 4.1.1.68)
  2-Hydroxyhepta-2,4-dienedioate + H2O <=> 4-Hydroxy-2-oxo-heptanedioate (R04895, EC 4.2.1.-)
  2-Hydroxyhepta-2,4-dienedioate + H2O <=> 2,4-Dihydroxyhept-2-enedioate (R06897, EC 4.2.1.-)

[Pathways]
  Tyrosine metabolism (map00350)
  Metabolic pathways (map01100)
  Microbial metabolism in diverse environments (map01120)
  Degradation of aromatic compounds (map01220)

[Modules]
  Homoprotocatechuate degradation, homoprotocatechuate => 2-oxohept-3-enedioate (M00533)

[Cross-references]
  PubChem: 7923
  ChEBI: 1162
  J-GLOBAL: J2.756.600F
